Pathway figure: Intracellular pathways for lignin catabolism in white-rot fungi
Paper: Intracellular pathways for lignin catabolism in white-rot fungi. Carlos del Cerro, et al. Proc Natl Acad Sci U S A. 2021 Mar 2;118(9):e2017381118. PMC7936344, F3

Caption: Proposed metabolic pathway in T. versicolor and G. subvermispora for the conversion of 4-HBA. Intracellular and extracellular metabolites detected in cellobiose, 4-HBA, lignin, and poplar cultivations (see Dataset S3 and SI Appendix, Figs. S7–S9 for quantitative and qualitative information for each metabolite and SI Appendix, Table S2 for the complete list of metabolites analyzed). As expected, based on previously described syringic acid catabolic pathways (SI Appendix, Fig. S1), none of these metabolites were detected in syringic acid cultivations and neither were the predicted metabolites included as standards in metabolomic analyses (i.e., 3-O-methylgallic acid, gallic acid, pyrogallol, and 2-pyrone-4,6-dicarboxylic acid; SI Appendix, Table S2). Fungal cultivations were conducted in triplicate. A metabolite is considered to be present in biological cultivations if it is detected in at least in two replicates. Media not inoculated with fungi (noninoculated) was also used as control for extracellular metabolomic analyses and intracellular when applicable (i.e., for pellets from lignin and poplar cultivations). Molecules without boxes next to the structure do not have commercially available standards. Continuous gray arrows indicate potential transport through the cell membrane. Continuous and discontinuous black lines correspond to validated (in this work) and proposed enzymatic steps, respectively. The steps are as follows: 1) oxidative decarboxylases GS_120062 and GS_90429, 2) hydroxylase TV_58730, 3) hydroxylation by cytochrome P450, 4) hydroxylases TV_58730 and GS_82057, 5) oxidative decarboxylases GS_120062 and TV_32834 and GS_90429, 6) dioxygenase, 7) ring-cleaving dioxygenases TV_28066 and GS_116134, 8) 4-hydroxymuconic semialdehyde dehydrogenase, 9) maleylacetate reductase, 10) ketoacid CoA transferase, 11) thiolase, 12) CARs, 13) aldehyde dehydrogenase,14) alcohol dehydrogenase, 15) alcohol oxidase, 16) aldehyde oxidase, 17) 4-O-methyl transferase, and 18) demethylase. Additional information for each of these putative enzymatic reactions is detailed in SI Appendix, Text S2.
